# PROS1 mutation
KEGG variant 5627v1, Homo sapiens
Type: Loss of function
Gene: PROS1  protein S

## Variations
  mutations; OmimVar: 176880

## Networks
  Coagulation cascade (nt06514)
  Efferocytosis (nt06535)

## Diseases
  Inherited thrombophilia (H00223)

## References
  Zhang Y et al. The genetics of venous thromboembolism: a systematic review of thrombophilia families. J Thromb Thrombolysis 51:359-369 (2021) doi:10.1007/s11239-020-02203-7
  Do MD et al. Recurrent PROC and novel PROS1 mutations in Vietnamese patients diagnosed with idiopathic deep venous thrombosis. Int J Lab Hematol 43:266-272 (2021) doi:10.1111/ijlh.13345
